L-isoleucine biosynthesis in Clavibacter michiganensis subsp. michiganensis (strain NCPPB 382)

Class: Amino-acid biosynthesis

Sub-pathway: L-isoleucine from 2-oxobutanoate
Step 2 of 4: Ketol-acid reductoisomerase (NADP(+)), gene ilvC (CMM_1096), UniProt A5CPY6, EC 1.1.1.86
  (2R)-2,3-dihydroxy-3-methylbutanoate + NADP(+) = (2S)-2-acetolactate + NADPH + H(+) [RHEA:22068]
  (2R,3R)-2,3-dihydroxy-3-methylpentanoate + NADP(+) = (S)-2-ethyl-2-hydroxy-3-oxobutanoate + NADPH + H(+) [RHEA:13493]
  Cofactors: Mg(2+)
  Function: Involved in the biosynthesis of branched-chain amino acids (BCAA). Catalyzes an alkyl-migration followed by a ketol-acid reduction of (S)-2-acetolactate (S2AL) to yield (R)-2,3-dihydroxy-isovalerate. In the isomerase reaction, S2AL is rearranged via a Mg-dependent methyl migration to produce 3-hydroxy-3-methyl-2-ketobutyrate (HMKB). In the reductase reaction, this 2-ketoacid undergoes a metal-dependent reduction by NADPH to yield (R)-2,3-dihydroxy-isovalerate.
  Evidence for the pathway: by sequence model
Step 3 of 4: Dihydroxy-acid dehydratase, gene ilvD (CMM_1093), UniProt A5CPY3, EC 4.2.1.9
  (2R)-2,3-dihydroxy-3-methylbutanoate => 3-methyl-2-oxobutanoate + H2O [RHEA:24809]
  (2R,3R)-2,3-dihydroxy-3-methylpentanoate => (S)-3-methyl-2-oxopentanoate + H2O [RHEA:27694]
  Cofactors: [2Fe-2S] cluster, Mg(2+)
  Evidence for the pathway: by sequence model
